Ortholog: bacterial microcompartment shell protein
KEGG ortholog K27266
Symbol: pduJ

Functional classification:
* KEGG Orthology (KO) > Not Included in Pathway or Brite > Unclassified: signaling and cellular processes > Structural proteins

Cross-references:
* COG: COG4577

References:
* Kennedy NW et al. Self-assembling Shell Proteins PduA and PduJ have Essential and Redundant Roles in Bacterial Microcompartment Assembly. J Mol Biol 433:166721 (2021) doi:10.1016/j.jmb.2020.11.020
* Bobik TA et al. The propanediol utilization (pdu) operon of Salmonella enterica serovar Typhimurium LT2 includes genes necessary for formation of polyhedral organelles involved in coenzyme B(12)-dependent 1, 2-propanediol degradation. J Bacteriol 181:5967-75 (1999) doi:10.1128/JB.181.19.5967-5975.1999
